Organism: Homo sapiens

Regulation collected from pathway and interaction resources:
FOXP3 (Forkhead box protein P3) regulates transcription of [this gene product] [HTRIdb; PMID 20554955]

Intercellular roles and location: intracellular, plasma membrane, transmembrane

Target: STEAP2
Identifier: Q8NFT2
Protein name: Metalloreductase STEAP2